Pathway: pyridoxine 5'-phosphate biosynthesis
Organism: Hamiltonella defensa subsp. Acyrthosiphon pisum (strain 5AT)

Class: Cofactor biosynthesis

Sub-pathway: pyridoxine 5'-phosphate from D-erythrose 4-phosphate
Step 3 of 5: Phosphoserine aminotransferase, gene serC (HDEF_0290), UniProt C4K3B1, EC 2.6.1.52
  O-phospho-L-serine + 2-oxoglutarate = 3-phosphooxypyruvate + L-glutamate [RHEA:14329]
  4-(phosphooxy)-L-threonine + 2-oxoglutarate = (R)-3-hydroxy-2-oxo-4-phosphooxybutanoate + L-glutamate [RHEA:16573]
  Cofactors: pyridoxal 5'-phosphate
  Location: Cytoplasm
  Function: Catalyzes the reversible conversion of 3-phosphohydroxypyruvate to phosphoserine and of 3-hydroxy-2-oxo-4-phosphonooxybutanoate to phosphohydroxythreonine.
  Evidence for the pathway: by sequence model
